MNXR184646: reaction in the MetaNetX namespace

Reaction: 2 H(+) + 2 Reduced-ferredoxins + O2 + 1-(9Z-octadecenoyl)-2-hexadecanoyl-3-beta-D-galactosyl-sn-glycerol = 2 Oxidized-ferredoxins + 18:1-16:1-MGDG + 2 H2O
Mass and charge balanced.
Compounds:
- H(+) (MNXM1; mnx:PROTON), H, charge 1, SMILES [H+]
- Reduced-ferredoxins (MNXM681091; seedM:cpd28082), Fe2S2*8, charge 5, SMILES [*][*][Fe+2]1([*][*])S[Fe+3]([*][*])([*][*])S1
- O2 (MNXM735438; chebi:15379), O2, charge 0, SMILES O=O
- 1-(9Z-octadecenoyl)-2-hexadecanoyl-3-beta-D-galactosyl-sn-glycerol (MNXM9557; chebi:90507), C43H80O10, charge 0, SMILES CCCCCCCC/C=C\CCCCCCCC(=O)OC[C@H](CO[C@@H]1O[C@H](CO)[C@H](O)[C@H](O)[C@H]1O)OC(=O)CCCCCCCCCCCCCCC
- Oxidized-ferredoxins (MNXM588581; seedM:cpd27757), Fe2S2*8, charge 6, SMILES [*][*][Fe+3]1([*][*])S[Fe+3]([*][*])([*][*])S1
- 18:1-16:1-MGDG (MNXM7971; chebi:191330), C43H78O10, charge 0, SMILES CCCCCCCC/C=C\CCCCCCCC(=O)OC[C@H](CO[C@@H]1O[C@H](CO)[C@H](O)[C@H](O)[C@H]1O)OC(=O)CCCCC/C=C\CCCCCCCC
- H2O (WATER; mnx:WATER), H2O, charge 0, SMILES [H]O[H]

The same reaction in each source database:
- ModelSEED rxn42502: O2 + 2 H+ + 1-(9Z-octadecenoyl)-2-hexadecanoyl-3-O-beta-D-galactosyl-sn-glycerol + 2 Reduced-ferredoxins = 2 H2O + 1-(9Z-octadecenoyl)-2-(7Z-hexadecenoyl)-3-O-beta-D-galactosyl-sn-glycerol, + 2 Oxidized-ferredoxins
